Metoprolol
Macaca fascicularis, Comparative Toxicogenomics Database, MeSH D008790

Interactions in context:
- Metoprolol inhibits the reaction [Epinephrine results in increased expression of ADCY7 mRNA] (PMID 19300450)
- Metoprolol inhibits the reaction [Epinephrine results in increased expression of AGT mRNA] (PMID 19300450)
- Metoprolol inhibits the reaction [Epinephrine results in increased expression of ATP2A2 mRNA] (PMID 19300450)
- Metoprolol inhibits the reaction [Epinephrine results in increased expression of CYCS mRNA] (PMID 19300450)
- Metoprolol inhibits the reaction [Epinephrine results in decreased expression of PPARGC1A mRNA] (PMID 19300450)
- Metoprolol inhibits the reaction [Epinephrine results in increased expression of SPP1 mRNA] (PMID 19300450)
